Organism: Thermotoga neapolitana (strain ATCC 49049 / DSM 4359 / NBRC 107923 / NS-E)

Member: Galactokinase, gene galK (CTN_1385), UniProt B9K9C8, EC 2.7.1.6
  alpha-D-galactose + ATP = alpha-D-galactose 1-phosphate + ADP + H(+) [RHEA:13553]
  Location: Cytoplasm
  Function: Catalyzes the transfer of the gamma-phosphate of ATP to D-galactose to form alpha-D-galactose-1-phosphate (Gal-1-P).
  Evidence for the pathway: by sequence model

Pathway: galactose metabolism (carbohydrate metabolism) in Thermotoga neapolitana (strain ATCC 49049 / DSM 4359 / NBRC 107923 / NS-E).
